Text mining of the figure suggests these Homo sapiens genes: CD4, CD86, CD28, CD40

Caption: (A–C) Schematic overview of particle-based vaccines. (A) Three particle prototypes used to create therapeutic vaccines include porous silicon microparticles, poly(lactide-co-glycolide) nanoparticles, and liposomes. Each type of particle has unique features that impact its function and loading capacity, but potential common attributes include danger signals, antigens, immunomodulatory agents, and targeting entities. (B) Particle vaccines are either preloaded into dendritic cells (DCs) ex vivo or administered as free particles for in vivo uptake by antigen presenting cells (APCs). The size of the particle impacts its mode of transport to the lymph node, with large particles relying on cell-based trafficking and smaller nanoparticles independently entering the lymphatics. (C) DCs process and present antigens delivered by particles to T cells by means of the major histocompatibility complex (MHC) class I or II pathways.Notes: Antigen processing and association with MHC II occurs within the endolysosomal pathway, while MHC I-dependent processing occurs within the proteasome and ER. Schematic by Matthew Landry.Abbreviations: TCR, T-cell receptor; CD, cluster of differentiation.
Paper: Particle platforms for cancer immunotherapy. Rita Elena Serda. Int J Nanomedicine. 2013;8:1683-1696. PMC3674015, F1
Pathway figure: (A–C) Schematic overview of particle-based vaccines
